Reaction: NAD+ + H2O + N2-Succinyl-L-glutamate 5-semialdehyde <-> NADH + H+ + N2-Succinyl-L-glutamate (SABIO-RK)